Organism: Rattus norvegicus
Source: UbiBrowser, known E3 ligase substrates

Substrates (1):
- Atp6v0c (ATPase H+ transporting V0 subunit C): PMID 22199232

E3 family: RING
E3 ubiquitin ligase: Rnf182 (ring finger protein 182)
